Pathway figure: Inflammatory Factor IL1A Induces Aberrant Astrocyte Proliferation in Spinal Cord Injury Through the Grin2c/Ca2+/CaMK2b Pathway
Paper: Inflammatory Factor IL1α Induces Aberrant Astrocyte Proliferation in Spinal Cord Injury Through the Grin2c/Ca2+/CaMK2b Pathway. Yu Xia, et al. Neurosci Bull. 2024 Apr;40(4):421-438. PMC11003951, F8
Candidate Homo sapiens genes, from OCR of the figure and alias matching: IL1A, GRIN2C, CAMK2B

Caption: Schematic showing that after spinal cord injury, IL1α induces astrocyte proliferation by inhibiting Grin2c, resulting in decreased intracellular Ca2+ concentration and CaMK2b levels. In response to the blockade of IL1α via neutralizing antibodies, Grin2c/Ca2+/CaMK2b pathway levels increase, and astrocyte proliferation decreases.
